Organism: Homo sapiens

Subunits:
DNA ligase 4 (LIG4, UniProt P49917), EC 6.5.1.1. Efficiently joins single-strand breaks in a double-stranded polydeoxynucleotide in an ATP-dependent reaction. Involved in DNA non-homologous end joining (NHEJ) required for double-strand break repair and V(D)J recombination. The LIG4-XRCC4 complex is responsible for the NHEJ ligation step, and XRCC4 enhances the joining activity of LIG4. Binding of the LIG4-XRCC4 complex to DNA ends is dependent on the assembly of the DNA-dependent protein kinase complex DNA-PK to these DNA ends.
Double-strand break repair protein MRE11A (MRE11A, UniProt P49959). Component of the MRN complex, which plays a central role in double-strand break (DSB) repair, DNA recombination, maintenance of telomere integrity and meiosis. The complex possesses single-strand endonuclease activity and double-strand- specific 3'-5' exonuclease activity, which are provided by MRE11A. RAD50 may be required to bind DNA ends and hold them in close proximity. This could facilitate searches for short or long regions of sequence homology in the recombining DNA templates, and may also stimulate the activity of DNA ligases and/or restrict the nuclease activity of MRE11A to prevent nucleolytic degradation past a given point. The complex may also be required for DNA damage signaling via activation of the ATM kinase. In telomeres the MRN complex may modulate t-loop formation
Nibrin (NBN, UniProt O60934). Component of the MRE11-RAD50-NBN (MRN complex) which plays a critical role in the cellular response to DNA damage and the maintenance of chromosome integrity. The complex is involved in double-strand break (DSB) repair, DNA recombination, maintenance of telomere integrity, cell cycle checkpoint control and meiosis. The complex possesses single-strand endonuclease activity and double-strand-specific 3'-5' exonuclease activity, which are provided by MRE11A. RAD50 may be required to bind DNA ends and hold them in close proximity. NBN modulate the DNA damage signal sensing by recruiting PI3/PI4-kinase family members ATM, ATR, and probably DNA-PKcs to the DNA damage sites and activating their functions. It can also recruit MRE11 and RAD50 to the proximity of DSBs by an interaction with the histone H2AX. NBN also functions in telomere length maintenance by generating the 3' overhang which serves as a primer for telomerase dependent telomere elongation. NBN is a major player in the control of intra-S-phase checkpoint and there is some evidence that NBN is involved in G1 and G2 checkpoints. The roles of NBS1/MRN encompass DNA damage sensor, signal transducer, and effector, which enable cells to maintain DNA integrity and genomic stability. Forms a complex with RBBP8 to link DNA double-strand break sensing to resection. Enhances AKT1 phosphorylation possibly by association with the mTORC2 complex.
DNA repair protein RAD50 (RAD50, UniProt Q92878), EC 3.6.-.-. Component of the MRN complex, which plays a central role in double-strand break (DSB) repair, DNA recombination, maintenance of telomere integrity and meiosis. The complex possesses single-strand endonuclease activity and double-strand-specific 3'-5' exonuclease activity, which are provided by MRE11A. RAD50 may be required to bind DNA ends and hold them in close proximity. This could facilitate searches for short or long regions of sequence homology in the recombining DNA templates, and may also stimulate the activity of DNA ligases and/or restrict the nuclease activity of MRE11A to prevent nucleolytic degradation past a given point. The complex may also be required for DNA damage signaling via activation of the ATM kinase. In telomeres the MRN complex may modulate t-loop formation.
DNA repair protein XRCC4 (XRCC4, UniProt Q13426). Involved in DNA non-homologous end joining (NHEJ) required for double-strand break repair and V(D)J recombination. Binds to DNA and to DNA ligase IV (LIG4). The LIG4-XRCC4 complex is responsible for the NHEJ ligation step, and XRCC4 enhances the joining activity of LIG4. Binding of the LIG4-XRCC4 complex to DNA ends is dependent on the assembly of the DNA-dependent protein kinase complex DNA-PK to these DNA ends.
X-ray repair cross-complementing protein 5 (XRCC5, UniProt P13010), EC 3.6.4.-. Single-stranded DNA-dependent ATP-dependent helicase. Has a role in chromosome translocation. The DNA helicase II complex binds preferentially to fork-like ends of double-stranded DNA in a cell cycle-dependent manner. It works in the 3'-5' direction. Binding to DNA may be mediated by XRCC6. Involved in DNA non-homologous end joining (NHEJ) required for double-strand break repair and V(D)J recombination. The XRCC5/6 dimer acts as regulatory subunit of the DNA-dependent protein kinase complex DNA-PK by increasing the affinity of the catalytic subunit PRKDC to DNA by 100-fold. The XRCC5/6 dimer is probably involved in stabilizing broken DNA ends and bringing them together. The assembly of the DNA-PK complex to DNA ends is required for the NHEJ ligation step. In association with NAA15, the XRCC5/6 dimer binds to the osteocalcin promoter and activates osteocalcin expression. The XRCC5/6 dimer probably also acts as a 5'-deoxyribose-5-phosphate lyase (5'-dRP lyase), by catalyzing the beta-elimination of the 5' deoxyribose-5-phosphate at an abasic site near double-strand breaks. XRCC5 probably acts as the catalytic subunit of 5'-dRP activity, and allows to 'clean' the termini of abasic sites, a class of nucleotide damage commonly associated with strand breaks, before such broken ends can be joined. The XRCC5/6 dimer together with APEX1 acts as a negative regulator of transcription.
X-ray repair cross-complementing protein 6 (XRCC6, UniProt P12956), EC 3.6.4.-; 4.2.99.-. Single-stranded DNA-dependent ATP-dependent helicase. Has a role in chromosome translocation. The DNA helicase II complex binds preferentially to fork-like ends of double-stranded DNA in a cell cycle-dependent manner. It works in the 3'-5' direction. Binding to DNA may be mediated by XRCC6. Involved in DNA non-homologous end joining (NHEJ) required for double-strand break repair and V(D)J recombination. The XRCC5/6 dimer acts as regulatory subunit of the DNA-dependent protein kinase complex DNA-PK by increasing the affinity of the catalytic subunit PRKDC to DNA by 100-fold. The XRCC5/6 dimer is probably involved in stabilizing broken DNA ends and bringing them together. The assembly of the DNA-PK complex to DNA ends is required for the NHEJ ligation step. Required for osteocalcin gene expression. Probably also acts as a 5'-deoxyribose-5-phosphate lyase (5'-dRP lyase), by catalyzing the beta-elimination of the 5' deoxyribose-5-phosphate at an abasic site near double-strand breaks. 5'-dRP lyase activity allows to 'clean' the termini of abasic sites, a class of nucleotide damage commonly associated with strand breaks, before such broken ends can be joined. The XRCC5/6 dimer together with APEX1 acts as a negative regulator of transcription.

Enzyme or complex: DNA double-strand break end-joining complex